HAND2 (heart and neural crest derivatives expressed 2)
Homo sapiens, OmniPath curated transcription factor targets

Targets, with the resources that list them (4):
- DBH (dopamine beta-hydroxylase): CollecTRI, DoRothEA, ExTRI, TRRUST; PMID 14512028, 16280598, 16943277
- GATA4 (GATA binding protein 4): CollecTRI, DoRothEA, TRRUST; PMID 11994297
- NPPA (natriuretic peptide A): CollecTRI, DoRothEA, ExTRI, TRRUST; PMID 11994297, 12392994, 15485823, 15486975
- PHOX2A (paired like homeobox 2A): CollecTRI, DoRothEA, GEREDB, TRRUST; PMID 14506227, 16280598
